Relations of Homo sapiens SLC22A10 in Comparative Toxicogenomics Database, through Pathway Commons

SLC22A10 is affected by 2,3,7,8-tetrachlorodibenzodioxine [PMID 26159488]; O-methyleugenol [PMID 32234424]; Resveratrol [PMID 23557933]; Rosiglitazone [PMID 25572481]; aflatoxin B1 [PMID 27153756]; benzo[a]pyrene [PMID 22316170, 32234424]; bisphenol A [PMID 31601247]; endosulfan [PMID 26159488]; folic acid [PMID 21867686]; fulvestrant [PMID 31601247]; perfluorononanoic acid [PMID 32588087]; perfluorooctane-1-sulfonic acid [PMID 32588087, 36864359]; perfluorooctanoic acid [PMID 32588087]; silicon dioxide [PMID 25895662]; troglitazone [PMID 25572481].